A KEGG ortholog group

## Reactions catalysed
* Gallate <=> 1,2,3-Trihydroxybenzene + CO2 (R03247)

## Pathways
* Aminobenzoate degradation (map00627)
* Microbial metabolism in diverse environments (map01120)

The ortholog described above: gallate decarboxylase subunit D
KEGG ortholog K22960
Symbol: lpdD

## Cross-references
* RN: R03247

## References
* Jimenez N et al. Uncovering the Lactobacillus plantarum WCFS1 gallate decarboxylase involved in tannin degradation. Appl Environ Microbiol 79:4253-63 (2013) PMID:23645198
